Ganglioside SM1a(d18:0)

SwissLipids class SLM:000758371.
Synonyms: beta-D-galactosyl-(1->3)-N-acetyl-beta-D-galactosaminyl-(1->4)-(SO3)-3-beta-D-galactosyl-(1->4)-beta-D-glucosyl-(1<->1')-ceramide(d18:0)(1-)
Parent class: beta-D-galactosyl-(1->3)-N-acetyl-beta-D-galactosaminyl-(1->4)-(SO3)-3-beta-D-galactosyl-(1->4)-beta-D-glucosyl-(11')-ceramide(1-)
Formula: C45H80N2O26SR
SMILES: O[C@H]1[C@H](O[C@@H](O[C@@H]2[C@H]([C@H](O[C@@H]3[C@H](OS(=O)(=O)[O-])[C@H]([C@H](O[C@@H]4[C@H](O[C@@H](OC[C@@H]([C@@H](CCCCCCCCCCCCCCC)O)NC(=O)*)[C@@H]([C@H]4O)O)CO)O[C@@H]3CO)O)O[C@H](CO)[C@@H]2O)NC(C)=O)[C@@H]([C@H]1O)O)CO
ChEBI: CHEBI:142155
Lipid structures in the class: 85